allantoate deiminase
EC 3.5.3.9
Class: Hydrolases > Acting on carbon-nitrogen bonds, other than peptide bonds > In linear amidines
Systematic name: allantoate amidinohydrolase (decarboxylating)
Also called: allantoate amidohydrolase

Reaction:
* allantoate + H2O = (S)-ureidoglycine + NH3 + CO2

Reactions in KEGG:
* Amidine + H2O <=> Amide + Ammonia (R06138)
* Allantoate + H2O <=> (S)-Ureidoglycine + Ammonia + CO2 (R02423)

Substrates:
* allantoate; H2O

Products:
* (S)-ureidoglycine; NH3; CO2

Pathways:
* Purine metabolism (map00230)
* Metabolic pathways (map01100)
* Microbial metabolism in diverse environments (map01120)

Comment:
* This enzyme is part of the ureide pathway, which permits certain organisms to recycle the nitrogen in purine compounds. This enzyme, which liberates ammonia from allantoate, is present in plants and bacteria. In plants it is localized in the endoplasmic reticulum. Requires manganese.

Orthologs:
* allantoate deiminase (allC, K02083): Arabidopsis AAH; E. coli allC

History:
* EC 3.5.3.9 created 1972, modified 2010

References:
* Vogels GD. Reversible activation of allantoate amidohydrolase by acid-pretreatment and other properties of the enzyme. Biochim Biophys Acta 113:277-91 (1966) PMID:5328936
* Serventi F et al. Chemical basis of nitrogen recovery through the ureide pathway: formation and hydrolysis of S-ureidoglycine in plants and bacteria. ACS Chem Biol 5:203-14 (2010) PMID:20038185
